Exocyst_EXOC6B variant
Type: complex
Organism: Homo sapiens
Identifier: SIGNOR-C491
Members: EXOC5, EXOC3, EXOC8, EXOC4, EXOC2, EXOC1, EXOC7, EXOC6B

Curated causal relations that act on it:
EXOC1 (Exocyst complex component 1) is a component of Exocyst_EXOC6B variant (complex).
  Evidence (PMID 26240175; Homo sapiens): The exocyst is an octameric protein complex that is implicated in the tethering of secretory vesicles to the plasma membrane prior to SNARE-mediated fusion.

EXOC2 (Exocyst complex component 2) is a component of Exocyst_EXOC6B variant (complex).
  Evidence (PMID 26240175; Homo sapiens): The exocyst is an octameric protein complex that is implicated in the tethering of secretory vesicles to the plasma membrane prior to SNARE-mediated fusion.

EXOC3 (Exocyst complex component 3) is a component of Exocyst_EXOC6B variant (complex).
  Evidence (PMID 26240175; Homo sapiens): The exocyst is an octameric protein complex that is implicated in the tethering of secretory vesicles to the plasma membrane prior to SNARE-mediated fusion.

EXOC4 (Exocyst complex component 4) is a component of Exocyst_EXOC6B variant (complex).
  Evidence (PMID 26240175; Homo sapiens): The exocyst is an octameric protein complex that is implicated in the tethering of secretory vesicles to the plasma membrane prior to SNARE-mediated fusion.

EXOC5 (Exocyst complex component 5) is a component of Exocyst_EXOC6B variant (complex).
  Evidence (PMID 26240175; Homo sapiens): The exocyst is an octameric protein complex that is implicated in the tethering of secretory vesicles to the plasma membrane prior to SNARE-mediated fusion.

EXOC6B (Exocyst complex component 6B) is a component of Exocyst_EXOC6B variant (complex).
  Evidence (PMID 26240175; Homo sapiens): The exocyst is an octameric protein complex that is implicated in the tethering of secretory vesicles to the plasma membrane prior to SNARE-mediated fusion.

EXOC7 (Exocyst complex component 7) is a component of Exocyst_EXOC6B variant (complex).
  Evidence (PMID 26240175; Homo sapiens): The exocyst is an octameric protein complex that is implicated in the tethering of secretory vesicles to the plasma membrane prior to SNARE-mediated fusion.

EXOC8 (Exocyst complex component 8) is a component of Exocyst_EXOC6B variant (complex).
  Evidence (PMID 26240175; Homo sapiens): The exocyst is an octameric protein complex that is implicated in the tethering of secretory vesicles to the plasma membrane prior to SNARE-mediated fusion.